GRIN2A (glutamate receptor, ionotropic, N-methyl D-aspartate 2A)
Signalling relations curated in SPIKE. Organism: Homo sapiens.

Member of: GRIN (family)
Interacts with: ACTN1 (IP) [PMID 16713569]; FYN (IP) [PMID 16713569]; DLG4 [PMID 11937501]